Data on one enzyme class from the literature (BRENDA) (part 1 of 7)
Reaction: Cleavage of the triple helix of collagen at about three-quarters of the length of the molecule from the N-terminus, at Gly775-/-Ile in the alpha1(I) chain. Cleaves synthetic substrates and alpha-macroglobulins at bonds where P1' is a hydrophobic residue
Natural substrates and products in Homo sapiens: ligation of keratinocyte alpha2beta1 integrin by type 1 collagen induces expression of matrix metalloproteinase-1. The MMP-1 activity is required for the alpha2beta1 integrin-dependent migration of primary keratinocytes across collagenous matrices. MMP-1 binds to the I domain of the alpha2 intergrin subunit [Stricker 2001]; matrix metalloproteinase 1 interacts with neuronal integrins and stimulates dephosphorylation of Akt and neuronal death through a non-proteolytic mechanism. MMP-1 might contribute to the neuronal damage which occurs in association with degenerative and inflammatpry conditions characterized by elevated levels of this proteinase [Conant 2004]; MMP-1 is involved in intestinal re-epithelization in vivo and is upregulated by cytokines relevant in wound repair [Salmela 2004]; MMP1 expression is increased in Xeroderma pigmentosum, a rare, recessively inherited genetic disease characterized by skin cancer proneness and premature aging in photoexposed area [Tucker 2008]; MMP-1 is a single effector of the Raf/MEK/ERK signaling cascade, that prevents progression of melanoma from a primary to metastatic tumor [Blackburn 2007]; collagen I + H2O -> ? (degradation) [Ramos 2007, Fineschi 2006, Poulalhon 2006, Shim 2008]; substance P up-regulates matrix metalloproteinase-1 and down-regulates collagen in human lung fibroblast, overview [Ramos 2007]; enzyme regulation on expression and protein levels, overview [Poulalhon 2006]; Type I collagen + H2O -> ? [Goffin 2010, Igata 2010, Yoneda 2010, Guise 2009, Struewing 2009, Li 2010, Suganuma 2010, Williams 2009]; active MMP-10, EC 3.4.24.22, does not cleave collagen type 1 directly, it does activate the collagenase MMP-1 [Wilkins-Port 2009]; Type I collagen + H2O -> ? (a plasmin/MMP-10/MMP-1 proteolytic axis effectively enhances collagen type 1 degradation) [Wilkins-Port 2009]; Type I collagen + H2O -> ? (production of type I collagen by periodontal ligament cells) [Cao 2010]; Type I collagen + H2O -> ? (interstitial collagen) [Kaner 2009]; type II collagen + H2O -> ? (interstitial collagen) [Kaner 2009]; type III collagen + H2O -> ? (interstitial collagen) [Kaner 2009]; type I procollagen + H2O -> type I collagen + ? [Shim 2009]; matrix metalloproteinases are endopeptidases capable of cleaving various components of extracellular matrix [Zeldich 2010]; MMP-1 cleaves a specific glycine-isoleucine or glycine-leucine bond in fibrillar collagens, despite the presence of this sequence in other parts of the protein [Williams 2009]
Natural substrates and products in Homo sapiens: type III collagen + H2O -> ? [Williams 2009]; Collagen type III + H2O -> ? (ability of MMP-1 to unwind triple-helical collagen) [Karabencheva-Christova 2017]; Collagen type III + H2O -> ? [Stawikowski 2015]; Collagen type I + H2O -> ? [Nabai 2015]; Collagen + H2O -> ? [Solomonov 2016]
Substrates and products in Homo sapiens: acetyl-Pro-Leu-Gly-Ala-Leu-Gly-ethyl ester + H2O -> acetyl-Pro-Leu-Gly-Ala + Leu-Gly-ethyl ester (very low activity) [Weingarten 1986]; acetyl-Pro-Leu-Gly-Ile-Leu-Gly-ethyl ester + H2O -> acetyl-Pro-Leu-Gly-Ile + Leu-Gly-ethyl ester [Weingarten 1986]; acetyl-Pro-Leu-Gly-Leu-Leu-Gly-ethyl ester + H2O -> acetyl-Pro-Leu-Gly-Leu + Leu-Gly-ethyl ester [Weingarten 1986]; acetyl-Pro-Leu-Gly-Phe-Leu-Gly-ethyl ester + H2O -> acetyl-Pro-Leu-Gly-Phe + Leu-Gly-ethyl ester (very low activity) [Weingarten 1986]; acetyl-Pro-Leu-Gly-Val-Leu-Gly-ethyl ester + H2O -> acetyl-Pro-Leu-Gly-Val + Leu-Gly-ethyl ester (very low activity) [Weingarten 1986]; Collagen + H2O -> ? (type X collagen, two cleavage sites, three products with 32000 Da, 18000 Da and 9000 Da chains) [Schmidt 1986]; acetyl-Pro-Leu-Gly-Ile-Leu-Gly-OC2H5 + H2O -> ? [Weingarten 1985]; acetyl-Pro-Leu-Gly-Leu-Ala-Gly-OC2H5 + H2O -> ? [Weingarten 1985]; acetyl-Pro-Leu-Gly-Leu-Leu-Gly-OC2H5 + H2O -> ? [Weingarten 1985]; acetyl-Pro-Leu-Gly-SCH[CH2CH(CH3)2CO]-Leu-Leu-OC2H5 + H2O -> ? [Weingarten 1985]; acetyl-Pro-Leu-Gly-SCH[CH2CH(CH3)2]CO-Leu-Leu-OC2H5 + H2O -> acetyl-Pro-Leu-Gly + HSCH[CH2CH(CH3)2]CO-Leu-Leu-OC2H5 [Weingarten 1985]; Collagen + H2O -> ? [Weingarten 1985, Du 2003, Lauer-Fields 2002, Bertini 2009, Berry 2009]; the enzyme prefers very lipophilic sequences [Weingarten 1985]; Collagen + H2O -> ? (product: two collagen fragments representing 77% and 23% respectively of the length of the collagen molecule) [Wooley 1976]; Collagen + H2O -> ? (native reconstituted guinea pig skin collagen fibrils) [Bauer 1971]; GAQGIAGQ + H2O -> ? [Vettakkorumakankav 1999, Fields 1987]; GLQGIAGQ + H2O -> ? [Vettakkorumakankav 1999, Fields 1987]; GNQGIAGQ + H2O -> ? [Vettakkorumakankav 1999, Fields 1987]; GNVGLAGA + H2O -> ? [Vettakkorumakankav 1999]; GP-Hyp-GIAGA + H2O -> ? [Vettakkorumakankav 1999, Fields 1987]; GP-Hyp-IAGQ + H2O -> ? [Vettakkorumakankav 1999, Fields 1987]; GPDGIAGQ + H2O -> ? [Vettakkorumakankav 1999, Fields 1987]; GPLGIAGP + H2O -> ? [Vettakkorumakankav 1999, Fields 1987]; GPQGIAGA + H2O -> ? [Vettakkorumakankav 1999, Fields 1987]; GPQGIAGH + H2O -> ? [Vettakkorumakankav 1999, Fields 1987]; GPQGIAGP + H2O -> ? [Vettakkorumakankav 1999, Fields 1987]; GPQGIAGQ + H2O -> ? [Vettakkorumakankav 1999, Fields 1987]; GPVGIAGQ + H2O -> ? [Vettakkorumakankav 1999, Fields 1987]; relative rates of hydrolysis in decreasing order: GPQGIAGQ, PSYFLNAG, GNVGLAGA [Vettakkorumakankav 1999]
Substrates and products in Homo sapiens: PSYFLNAG + H2O -> ? [Vettakkorumakankav 1999]; Collagen + H2O -> ? (rat tendon type I collagen) [Fields 1987]; GPLGIAGQ + H2O -> ? [Fields 1987]; GPQGIAGT + H2O -> ? [Fields 1987]; GPQGLAGQ + H2O -> ? [Fields 1987]; GPRGIAGQ + H2O -> ? [Fields 1987]; Collagen + H2O -> ? (cleavage sites: of calf skin alpha1(I) chain collagen Gly775-Ile776, of calf skin collagen alpha2(I) chain Gly775-Leu776, of human liver collagen alpha1(III)chain Gly775-Ile776) [Sottrup-Jensen 1989]; Human alpha2-macroglobulin + H2O -> ? (cleavage site: Gly679-Leu680) [Sottrup-Jensen 1989]; human pregnancy zone protein + H2O -> ? (cleavage sites: Gly685-Leu686, Gly687-Val688, Gly757-Ile758, Ala684-Leu684, and Ala685-Met686) [Sottrup-Jensen 1989]; rat alpha1 macroglobulin + H2O -> ? (cleavage site: His681-Leu682, Phe691-Leu692) [Sottrup-Jensen 1989]; rat alpha1-inhibitor 3 (27J) + H2O -> ? (cleavage sites: Ala666-Val667) [Sottrup-Jensen 1989]; rat alpha1-inhibitor 3 (2J) + H2O -> ? (cleavage sites: Pro683-Val684) [Sottrup-Jensen 1989]; human type I collagen + H2O -> ? [Sudbeck 1992]; human type II collagen + H2O -> ? [Sudbeck 1992]; human type III collagen + H2O -> ? [Sudbeck 1992]; fTHP-3 + H2O -> ? (the fluorogenic triple-helical substrate mimics the behavior of the native collagen substrate and may be useful for the investigation of collagenase triple-helical activity; product: the Gly-Leu bond is cleaved, the triple helix denatures and the two products generated are the single-stranded N-terminal peptide C6-(Gly-Pro-Hyp)5-Gly-Pro-Lys[(7-methoxycoumarin-4-yl)acetyl]-Gly-Pro-Gln-Gly and the single-stranded C-terminal peptide Leu-Arg-Gly-Gln-Lys-(2,4-dinitrophenyl)-Gly-Val-Arg-(Gly-Pro-Hyp)5-NH2) [Lauer-Fields 2001]; alpha1(I)772-786 triple-helical peptide + H2O -> ? [Lauer-Fields 2002]; Gelatin + H2O -> ? [Lauer-Fields 2002, Knauper 2001, Chung 2000]; Gly-Pro-Gln-Gly-Ile-Ala-Gly-Gln-Gln + H2O -> Gly-Pro-Gln-Gly + Ile-Ala-Gly-Gln-Gln [Lauer-Fields 2002]; Gly-Pro-Gln-Gly-Ile-Ala-Gly-Gln-Gln-Arg-Gly-Val-Val-Gly-Leu-Hyp-NH2 + H2O -> Gly-Pro-Gln-Gly + Ile-Ala-Gly-Gln-Gln-Arg-Gly-Val-Val-Gly-Leu-Hyp-NH2 [Lauer-Fields 2002]; [alpha1(I)]2alpha2(I)772-784 triple-helical peptide + H2O -> ? [Lauer-Fields 2002]; [alpha1(II)769-783] fluorogenic triple-helical peptide-3 + H2O -> ? [Lauer-Fields 2002]; [alpha1(II)769-783] fluorogenic triple-helical peptide-4 + H2O -> ? [Lauer-Fields 2002]; [alpha1(II)769-783] single-stranded peptide-3 + H2O -> ? [Lauer-Fields 2002]

Enzyme: EC 3.4.24.7: interstitial collagenase.
Class: Hydrolases > Acting on peptide bonds (peptidases) > Metalloendopeptidases
Synonyms: azocollase, collagen peptidase, collagen protease, collagenase, collagenase 1, collagenase A, collagenase MMP-1, collagenase-1, EC 3.4.99.5, ect-MMP-14, Fibroblast collagenase, HSFC, kollaza, macrophage matrix metalloproteinase, matrix metalloproteinase 1, matrix metalloproteinase-1, matrix metalloproteinase-18, matrix-metalloproteinase-1, membrane-type 1-MMP, metallocollagenase, metalloproteinase-1, MMP-1, MMP-12, MMP-14, MMP-1A, mmp1, MT1-MMP, Myocardial collagenase, nucleolysin, soycollagestin, TC1, tumor collagenase, vertebrate collagenase
Protein in Homo sapiens: studied in [Seifter 1971, Weingarten 1986, Welgus 1979, Schmidt 1986, Weingarten 1985, Wooley 1976, Bauer 1971, Vettakkorumakankav 1999, Fields 1987, Goldberg 1986, Sottrup-Jensen 1989, Sudbeck 1992, Zhang 1996, Lauer-Fields 2001, Du 2003, Lauer-Fields 2002, Ilies 2003, Knauper 2001, Scozzafava 2000, Chung 2000, Stricker 2001, Conant 2004, Fujisawa 2002, Lin 1991, Lateef 2004]; studied in [Limb 2005, Cardillo 2006, Akiba 2006, Ramos 2004, Fujiwara 2005, Bae 2005, Baba 2004, Huntington 2004, Wenk 2004, Jozic 2005, Iyer 2006, Salmela 2004, Shibayama 2008, Blackburn 2007, Ramos 2007, Fineschi 2006, Poulalhon 2006, Shim 2008, Nareika 2009, Cokakli 2009, Lan 2009, Kim 2009, Berry 2009, Packard 2009, Pietruska 2009]; studied in [Genevay 2009, Goffin 2010, Igata 2010, Yen 2009, Liu 2009a, Wilkins-Port 2009, Friese 2009, Soumetz 2009, Cao 2010, Lee 2009, Yoneda 2010, Bauer 2009, Guise 2009, Yang 2009b, Struewing 2009, Li 2010, Suganuma 2010, Rand 2009, Green 2010, Kaner 2009, Shim 2009, Moon 2009, Zeldich 2010, Mun 2009, Cuadrado 2009]; studied in [Williams 2009, Wang 2009, Sun 2010, Liu 2009b, Lian 2010, Rowe 2011, Cho 2010, Gioia 2010]; HSFC [Galardy 1992]; DNA repair-deficient/cancer-prone xeroderma pigmentosum group C patients, Caucasian and Black [Tucker 2008]; vernal keratoconjunctivitis patients [Leonardi 2009]; recipients of heart transplantation [Aharinejad 2009]; patients with primary epithelial ovarian tumors [Adley 2009]; patients with atrial fibrillation [Climent 2009]; MMP1 (P03956) (patients with pediatric acute lung injury) [Kong 2009]; MMP1 (P03956) [Bertini 2009, Almaani 2009, Xia 2013, Kim 2015, Nguyen 2013, Lu 2013, Karabencheva-Christova 2017, Stawikowski 2015, Nabai 2015, Chen 2015, Solomonov 2016]; patients with chronic venous insufficiency [Beidler 2009]

References:
[Seifter 1971] Seifter, S.; Harper, E. The collagenases (1971), The Enzymes, 3rd Ed. (Boyer, P. D. , ed. ), 3, 649-697.
[Weingarten 1986] Weingarten, H.; Feder, J. Cleavage site specificity of vertebrate collagenases (1986), Biochem. Biophys. Res. Commun., 139, 1184-1187.
[Welgus 1979] Welgus, H.G.; Stricklin, G.P.; Eisen, A.Z.; Bauer, E.A.; Cooney, R.V.; Jeffrey, J.J. A specific inhibitor of vertebrate collagenases produced by human skin fibroblasts (1979), J. Biol. Chem., 254, 1938-1943.
[Schmidt 1986] Schmidt, T.M.; Mayne, R.; Jeffrey, J.J.; Linsenmayer, T.F. Type X collagen contains two cleavage sites for a vertebrate collagenase (1986), J. Biol. Chem., 261, 4184-4189.
[Weingarten 1985] Weingarten, H.; Martin, R.; Feder, J. Synthetic substrates of vertebrate collagenase (1985), Biochemistry, 24, 6730-6734.
[Wooley 1976] Wooley, D.E.; Tucker, J.S.; Green, G.; Evanson, J.M. A neutral collagenase from human gastric mucosa (1976), Biochem. J., 153, 119-126.
[Bauer 1971] Bauer, E.A.; Jeffrey, J.J.; Eisen, A.Z. Preparation of three vertebrate collagenases in pure form (1971), Biochem. Biophys. Res. Commun., 44, 813-818.
[Vettakkorumakankav 1999] Vettakkorumakankav, N.N.; Ananthanarayanan, V.S. Ca2+ and Zn2+ binding properties of peptide substrates of vertebrate collagenase, MMP-1 (1999), Biochim. Biophys. Acta, 1432, 356-370.
[Fields 1987] Fields, G.B.; van Wart, H.E.; Birkedal-Hansen, H. Sequence specificity of human skin fibroblast collagenase. Evidence for the role of collagen structure in determining the collagenase (1987), J. Biol. Chem., 262, 6221-6226.
[Goldberg 1986] Goldberg, G.I.; Wilhelm, S.M.; Kronberger, A.; Bauer, E.A.; Grant, G.A.; Eisen, A.Z. Human fibroblast collagenase. Complete primary structure and homology to an ancogene transformation-induced rat protein (1986), J. Biol. Chem., 261, 6600-6605.
[Sottrup-Jensen 1989] Sottrup-Jensen, L.; Birkedal-Hansen, H. Human fibroblast collagenase-alpha-macroglobulin interactions. Localization of cleavage sites in the bait regions of five mammalian alpha-macroglobulins (1989), J. Biol. Chem., 264, 393-401.
[Sudbeck 1992] Sudbeck, H.D.; Jeffrey, J.J.; Welgus, H.G.; Mecham, R.P.; McCourt, D.; Parks, W.C. Purification and characterization of bovine interstitial collagenase and tissue inhibitor metalloproteinases (1992), Arch. Biochem. Biophys., 293, 370-376.
[Zhang 1996] Zhang, Y.; Gray, R.D. Characterization of folded, intermediate, and unfolded states of recombinant human interstitial collagenase (1996), J. Biol. Chem., 271, 8015-8021.
[Lauer-Fields 2001] Lauer-Fields, J.L.; Broder, T.; Sritharan, T.; Chung, L.; Nagase, H.; Fields, G.B. Kinetic analysis of matrix metalloproteinase activity using fluorogenic triple-helical substrates (2001), Biochemistry, 40, 5795-5803.
[Du 2003] Du, X.; Chand, H.S.; Kisiel, W. Human tissue factor pathway inhibitor-2 does not bind or inhibit activated matrix metalloproteinase-1 (2003), Biochim. Biophys. Acta, 1621, 242-245.
[Lauer-Fields 2002] Lauer-Fields, J.L.; Fields, G.B. Triple-helical peptide analysis of collagenolytic protease activity (2002), Biol. Chem., 383, 1095-1105.
[Ilies 2003] Ilies, M.; Banciu, M.D.; Scozzafava, A.; Ilies, M.A.; Caproiu, M.T.; Supuran, C.T. Protease inhibitors: synthesis of bacterial collagenase and matrix metalloproteinase inhibitors incorporating arylsulfonylureido and 5-dibenzo-suberenyl/suberyl moieties (2003), Bioorg. Med. Chem., 11, 2227-2239.
[Knauper 2001] Knauper, V.; Patterson, M.L.; Gomis-Ruth, F.X.; Smith, B.; Lyons, A.; Docherty, A.J.; Murphy, G. The role of exon 5 in fibroblast collagenase (MMP-1) substrate specificity and inhibitor selectivity (2001), Eur. J. Biochem., 268, 1888-1896.
[Scozzafava 2000] Scozzafava, A.; Ilies, M.A.; Manole, G.; Supuran, C.T. Protease inhibitors. Part 12. Synthesis of potent matrix metalloproteinase and bacterial collagenase inhibitors incorporating sulfonylated N-4-nitrobenzyl-beta-alanine hydroxamate moieties (2000), Eur. J. Pharm. Sci., 11, 69-79.
[Chung 2000] Chung, L.; Shimokawa, K.I.; Dinakarpandian, D.; Grams, F.; Fields, G.B.; Nagase, H. Identification of the 183RWTNNFREY191 region as a critical segment of matrix metalloproteinase 1 for the expression of collagenolytic activity (2000), J. Biol. Chem., 275, 29610-29617.
[Stricker 2001] Stricker, T.P.; Dumin, J.A.; Dickeson, S.K.; Chung, L.; Nagase, H.; Parks, W.C.; Santoro, S.A. Structural analysis of the alpha(2) integrin I domain/procollagenase-1 (matrix metalloproteinase-1) interaction (2001), J. Biol. Chem., 276, 29375-29381.
[Conant 2004] Conant, K.; St.Hillaire, C.; Nagase, H.; Visse, R.; Gary, D.; Haughey, N.; Anderson, C.; Turchan, J.; Nath, A. Matrix Metalloproteinase 1 Interacts with neuronal integrins and stimulates dephosphorylation of Akt (2004), J. Biol. Chem., 279, 8056-8062.
[Fujisawa 2002] Fujisawa, T.; Odake, S.; Ogawa, Y.; Yasuda, J.; Morikawa, T. Sulfur based inhibitors of matrix metalloproteinase-1 (2002), Pept. Sci., 38, 171-174.
[Lin 1991] Lin, T.Y.; Kuo, D.W. Inactivation of human fibroblast collagenase by chloroacetyl N-hydroxypeptide derivatives (1991), J. Enzyme Inhib., 5, 33-40.
[Galardy 1992] Galardy, R.E.; Grobelny, D.; Kortylewicz, Z.P.; Poncz, L. Inhibition of human skin fibroblast collagenase by phosphorus-containing peptides (1992), Matrix Suppl., 1, 259-262.
[Lateef 2004] Lateef, H.; Stevens, M.J.; Varani, J. All-trans-retinoic acid suppresses matrix metalloproteinase activity and increases collagen synthesis in diabetic human skin in organ culture (2004), Am. J. Pathol., 165, 167-174.
[Limb 2005] Limb, G.A.; Matter, K.; Murphy, G.; Cambrey, A.D.; Bishop, P.N.; Morris, G.E.; Khaw, P.T. Matrix metalloproteinase-1 associates with intracellular organelles and confers resistance to lamin A/C degradation during apoptosis (2005), Am. J. Pathol., 166, 1555-1563.
[Cardillo 2006] Cardillo, M.R.; Di Silverio, F.; Gentile, V. Quantitative immunohistochemical and in situ hybridization analysis of metalloproteinases in prostate cancer (2006), Anticancer Res., 26, 973-982.
[Akiba 2006] Akiba, S.; Kumazawa, S.; Yamaguchi, H.; Hontani, N.; Matsumoto, T.; Ikeda, T.; Oka, M.; Sato, T. Acceleration of matrix metalloproteinase-1 production and activation of platelet-derived growth factor receptor beta in human coronary smooth muscle cells by oxidized LDL and 4-hydroxynonenal (2006), Biochim. Biophys. Acta, 1763, 797-804.
[Ramos 2004] Ramos, M.C.; Steinbrenner, H.; Stuhlmann, D.; Sies, H.; Brenneisen, P. Induction of MMP-10 and MMP-1 in a squamous cell carcinoma cell line by ultraviolet radiation (2004), Biol. Chem., 385, 75-86.
[Fujiwara 2005] Fujiwara, M.; Muragaki, Y.; Ooshima, A. Keloid-derived fibroblasts show increased secretion of factors involved in collagen turnover and depend on matrix metalloproteinase for migration (2005), Br. J. Dermatol., 153, 295-300.
[Bae 2005] Bae, J.T.; Sim, G.S.; Lee, D.H.; Lee, B.C.; Pyo, H.B.; Choe, T.B.; Yun, J.W. Production of exopolysaccharide from mycelial culture of Grifola frondosa and its inhibitory effect on matrix metalloproteinase-1 expression in UV-irradiated human dermal fibroblasts (2005), FEMS Microbiol. Lett., 251, 347-354.
[Baba 2004] Baba, M.; Itoh, K.; Tatsuta, M. Glycine-extended gastrin induces matrix metalloproteinase-1- and -3-mediated invasion of human colon cancer cells through type I collagen gel and Matrigel (2004), Int. J. Cancer, 111, 23-31.
[Huntington 2004] Huntington, J.T.; Shields, J.M.; Der, C.J.; Wyatt, C.A.; Benbow, U.; Slingluff, C.L.; Brinckerhoff, C.E. Overexpression of collagenase 1 (MMP-1) is mediated by the ERK pathway in invasive melanoma cells: role of BRAF mutation and fibroblast growth factor signaling (2004), J. Biol. Chem., 279, 33168-33176.
[Wenk 2004] Wenk, J.; Schueller, J.; Hinrichs, C.; Syrovets, T.; Azoitei, N.; Podda, M.; Wlaschek, M.; Brenneisen, P.; Schneider, L.A.; Sabiwalsky, A.; Peters, T.; Sulyok, S.; Dissemond, J.; Schauen, M.; Krieg, T.; Wirth, T.; Simmet, T.; Scharffetter-Kochanek, K. Overexpression of phospholipid-hydroperoxide glutathione peroxidase in human dermal fibroblasts abrogates UVA irradiation-induced expression of interstitial collagenase/matrix metalloproteinase-1 by suppression of phosphatidylcholine hydroperoxide-mediated NFkappaB activation and interleukin-6 release (2004), J. Biol. Chem., 279, 45634-45642.
[Jozic 2005] Jozic, D.; Bourenkov, G.; Lim, N.H.; Visse, R.; Nagase, H.; Bode, W.; Maskos, K. X-ray structure of human proMMP-1: new insights into procollagenase activation and collagen binding (2005), J. Biol. Chem., 280, 9578-9585.
[Iyer 2006] Iyer, S.; Visse, R.; Nagase, H.; Acharya, K.R. Crystal structure of an active form of human MMP-1 (2006), J. Mol. Biol., 362, 78-88.
[Salmela 2004] Salmela, M.T.; Pender, S.L.; Karjalainen-Lindsberg, M.L.; Puolakkainen, P.; Macdonald, T.T.; Saarialho-Kere, U. Collagenase-1 (MMP-1), matrilysin-1 (MMP-7), and stromelysin-2 (MMP-10) are expressed by migrating enterocytes during intestinal wound healing (2004), Scand. J. Gastroenterol., 39, 1095-1104.
[Tucker 2008] Tucker, L.A.; Zhang, Q.; Sheppard, G.S.; Lou, P.; Jiang, F.; McKeegan, E.; Lesniewski, R.; Davidsen, S.K.; Bell, R.L.; Wang, J. Ectopic expression of methionine aminopeptidase-2 causes cell transformation and stimulates proliferation (2008), Oncogene, 2008, 1-10.
[Shibayama 2008] Shibayama, H.; Hisama, M.; Matsuda, S.; Ohtsuki, M.; Iwaki, M. Effect of a novel ascorbic derivative, disodium isostearyl 2-O-L-ascorbyl phosphate on human dermal fibroblasts: increased collagen synthesis and inhibition of MMP-1 (2008), Biol. Pharm. Bull., 31, 563-568.
[Blackburn 2007] Blackburn, J.S.; Rhodes, C.H.; Coon, C.I.; Brinckerhoff, C.E. RNA interference inhibition of matrix metalloproteinase-1 prevents melanoma metastasis by reducing tumor collagenase activity and angiogenesis (2007), Cancer Res., 67, 10849-10858.
[Ramos 2007] Ramos, C.; Montano, M.; Cisneros, J.; Sommer, B.; Delgado, J.; Gonzalez-Avila, G. Substance P up-regulates matrix metalloproteinase-1 and down-regulates collagen in human lung fibroblast (2007), Exp. Lung Res., 33, 151-167.
[Fineschi 2006] Fineschi, S.; Reith, W.; Guerne, P.A.; Dayer, J.; Chizzolini, C. Proteasome blockade exerts an antifibrotic activity by coordinately down-regulating type I collagen and tissue inhibitor of metalloproteinase-1 and up-regulating metalloproteinase-1 production in human dermal fibroblasts (2006), FASEB J., 20, 562-564.
[Poulalhon 2006] Poulalhon, N.; Farge, D.; Roos, N.; Tacheau, C.; Neuzillet, C.; Michel, L.; Mauviel, A.; Verrecchia, F. Modulation of collagen and MMP-1 gene expression in fibroblasts by the immunosuppressive drug rapamycin. A direct role as an antifibrotic agent? (2006), J. Biol. Chem., 281, 33045-33052.
[Shim 2008] Shim, J.S.; Kwon, Y.Y.; Hwang, J.K. The effects of panduratin A isolated from Kaempferia pandurata on the expression of matrix metalloproteinase-1 and type-1 procollagen in human skin fibroblasts (2008), Planta Med., 74, 239-244.
[Leonardi 2009] Leonardi, A.; Sathe, S.; Bortolotti, M.; Beaton, A.; Sack, R. Cytokines, matrix metalloproteases, angiogenic and growth factors in tears of normal subjects and vernal keratoconjunctivitis patients (2009), Allergy, 64, 710-717.
[Aharinejad 2009] Aharinejad, S.; Krenn, K.; Zuckermann, A.; Schaefer, R.; Gmeiner, M.; Thomas, A.; Aliabadi, A.; Schneider, B.; Grimm, M. Serum matrix metalloprotease-1 and vascular endothelial growth factor - a predict cardiac allograft rejection (2009), Am. J. Transplant., 9, 149-159.
[Nareika 2009] Nareika, A.; Sundararaj, K.P.; Im, Y.B.; Game, B.A.; Lopes-Virella, M.F.; Huang, Y. High glucose and interferon gamma synergistically stimulate MMP-1 expression in U937 macrophages by increasing transcription factor STAT1 activity (2009), Atherosclerosis, 202, 363-371.
[Cokakli 2009] Cokakli, M.; Erdal, E.; Nart, D.; Yilmaz, F.; Sagol, O.; Kilic, M.; Karademir, S.; Atabey, N. Differential expression of Caveolin-1 in hepatocellular carcinoma: correlation with differentiation state, motility and invasion (2009), BMC Cancer, 9, 65.
[Lan 2009] Lan, C.C.; Wu, C.S.; Kuo, H.Y.; Huang, S.M.; Chen, G.S. Hyperglycaemic conditions hamper keratinocyte locomotion via sequential inhibition of distinct pathways: new insights on poor wound closure in patients with diabetes (2009), Br. J. Dermatol., 160, 1206-1214.
[Kim 2009] Kim, D.H.; Kim, J.H.; Kim, E.H.; Na, H.K.; Cha, Y.N.; Chung, J.H.; Surh, Y.J. 15-Deoxy-DELTA12,14-prostaglandin J2 upregulates the expression of heme oxygenase-1 and subsequently matrix metalloproteinase-1 in human breast cancer cells: possible roles of iron and ROS (2009), Carcinogenesis, 30, 645-654.
[Adley 2009] Adley, B.P.; Gleason, K.J.; Yang, X.J.; Stack, M.S. Expression of membrane type 1 matrix metalloproteinase (MMP-14) in epithelial ovarian cancer: high level expression in clear cell carcinoma (2009), Gynecol. Oncol., 112, 319-324.
[Climent 2009] Climent, V.; Marin, F.; Mainar, L.; Roldan, V.; Garcia, A.; Martinez, J.G.; Lip, G.Y. Influence of electrical cardioversion on inflammation and indexes of structural remodeling, in persistent atrial fibrillation (2009), Int. J. Cardiol., 132, 227-232.
[Kong 2009] Kong, M.Y.; Gaggar, A.; Li, Y.; Winkler, M.; Blalock, J.E.; Clancy, J.P. Matrix metalloproteinase activity in pediatric acute lung injury (2009), Int. J. Med. Sci., 6, 9-17.
[Bertini 2009] Bertini, I.; Fragai, M.; Luchinat, C.; Melikian, M.; Mylonas, E.; Sarti, N.; Svergun, D.I. Interdomain flexibility in full-length matrix metalloproteinase-1 (MMP-1) (2009), J. Biol. Chem., 284, 12821-12828.
[Berry 2009] Berry, C.C.; Shelton, J.C.; Lee, D.A. Cell-generated forces influence the viability, metabolism and mechanical properties of fibroblast-seeded collagen gel constructs (2009), J. Tissue Eng. Regen. Med., 3, 43-53.
[Packard 2009] Packard, B.Z.; Artym, V.V.; Komoriya, A.; Yamada, K.M. Direct visualization of protease activity on cells migrating in three-dimensions (2009), Matrix Biol., 28, 3-10.
[Beidler 2009] Beidler, S.K.; Douillet, C.D.; Berndt, D.F.; Keagy, B.A.; Rich, P.B.; Marston, W.A. Multiplexed analysis of matrix metalloproteinases in leg ulcer tissue of patients with chronic venous insufficiency before and after compression therapy (2009), Wound Repair Regen., 16, 642-648.
[Almaani 2009] Almaani, N.; Liu, L.; Harrison, N.; Tanaka, A.; Lai-Cheong, J.; Mellerio, J.E.; McGrath, J.A. New glycine substitution mutations in type VII collagen underlying epidermolysis bullosa pruriginosa but the phenotype is not explained by a common polymorphism in the matrix metalloproteinase-1 gene promoter (2009), Acta Derm. Venereol., 89, 6-11.
[Pietruska 2009] Pietruska, M.; Pietruski, J.; Skurska, A.; Bernaczyk, A.; Zak, J.; Zelazowska, B.; Dolinska, E.; Paniczko-Drezek, A.; Wysocka, J. Assessment of aprotinin influence on periodontal clinical status and matrix metalloproteinases 1, 2 and their tissue inhibitors saliva concentrations in patients with chronic periodontitis (2009), Adv. Med. Sci., 54, 239-246.
[Genevay 2009] Genevay, S.; Finckh, A.; Mezin, F.; Tessitore, E.; Guerne, P.A. Influence of cytokine inhibitors on concentration and activity of MMP-1 and MMP-3 in disc herniation (2009), Arthritis Res. Ther., 11, R169.
[Goffin 2010] Goffin, L.; Seguin-Estevez, Q.; Alvarez, M.; Reith, W.; Chizzolini, C. Transcriptional regulation of matrix metalloproteinase-1 and collagen 1A2 explains the anti-fibrotic effect exerted by proteasome inhibition in human dermal fibroblasts (2010), Arthritis Res. Ther., 12, R73.
[Igata 2010] Igata, T.; Jinnin, M.; Makino, T.; Moriya, C.; Muchemwa, F.C.; Ishihara, T.; Ihn, H. Up-regulated type I collagen expression by the inhibition of Rac1 signaling pathway in human dermal fibroblasts (2010), Biochem. Biophys. Res. Commun., 393, 101-105.
[Yen 2009] Yen, C.Y.; Chen, C.H.; Chang, C.H.; Tseng, H.F.; Liu, S.Y.; Chuang, L.Y.; Wen, C.H.; Chang, H.W. Matrix metalloproteinases (MMP) 1 and MMP10 but not MMP12 are potential oral cancer markers (2009), Biomarkers, 14, 244-249.
[Liu 2009a] Liu, X.; Yu, J.; Jiang, L.; Wang, A.; Shi, F.; Ye, H.; Zhou, X. MicroRNA-222 regulates cell invasion by targeting matrix metalloproteinase 1 (MMP1) and manganese superoxide dismutase 2 (SOD2) in tongue squamous cell carcinoma cell lines (2009), Cancer Genomics Proteomics, 6, 131-139.
[Wilkins-Port 2009] Wilkins-Port, C.E.; Ye, Q.; Mazurkiewicz, J.E.; Higgins, P.J. TGF-beta1 + EGF-initiated invasive potential in transformed human keratinocytes is coupled to a plasmin/MMP-10/MMP-1-dependent collagen remodeling axis: role for PAI-1 (2009), Cancer Res., 69, 4081-4091.
[Friese 2009] Friese, R.S.; Rao, F.; Khandrika, S.; Thomas, B.; Ziegler, M.G.; Schmid-Schoenbein, G.W.; OConnor, D.T. Matrix metalloproteinases: discrete elevations in essential hypertension and hypertensive end-stage renal disease (2009), Clin. Exp. Hypertens., 31, 521-533.
[Soumetz 2009] Soumetz, F.C.; Pastorino, L.; Ruggiero, C. Development of a piezoelectric immunosensor for matrix metalloproteinase-1 detection (2009), Conf. Proc. IEEE Eng. Med. Biol. Soc., 2009, 2775-2778.
[Cao 2010] Cao, Z.; Li, C.; Zhu, G. Inhibitory effects of baicalin on IL-1beta-induced MMP-1/TIMP-1 and its stimulated effect on collagen-I production in human periodontal ligament cells (2010), Eur. J. Pharmacol., 641, 1-6.
[Lee 2009] Lee, Y.; Kim, H.; Kim, S.; Kim, K.H.; Chung, J.H. Activation of toll-like receptors 2, 3 or 5 induces matrix metalloproteinase-1 and -9 expression with the involvement of MAPKs and NF-kappaB in human epidermal keratinocytes (2009), Exp. Dermatol., 19, e44-e49.
[Yoneda 2010] Yoneda, M.; Hirokawa, Y.; Ohashi, A.; Uchida, K.; Kami, D.; Watanabe, M.; Yokoi, T.; Shiraishi, T.; Wakusawa, S. RhoB enhances migration and MMP1 expression of prostate cancer DU145 (2010), Exp. Mol. Pathol., 88, 90-95.
[Bauer 2009] Bauer, J.; Huy, C.; Brenmoehl, J.; Obermeier, F.; Bock, J. Matrix metalloproteinase-1 expression induced by IL-1beta requires acid sphingomyelinase (2009), FEBS Lett., 583, 915-920.
[Guise 2009] Guise, T.A. Breaking down bone: new insight into site-specific mechanisms of breast cancer osteolysis mediated by metalloproteinases (2009), GENES DEV., 23, 2117-2123.
[Yang 2009b] Yang, B.; Ji, C.; Kang, J.; Chen, W.; Bi, Z.; Wan, Y. Trans-Zeatin inhibits UVB-induced matrix metalloproteinase-1 expression via MAP kinase signaling in human skin fibroblasts (2009), Int. J. Mol. Med., 23, 555-560.
[Struewing 2009] Struewing, I.T.; Durham, S.N.; Barnett, C.D.; Mao, C.D. Enhanced endothelial cell senescence by lithium-induced matrix metalloproteinase-1 expression (2009), J. Biol. Chem., 284, 17595-17606.
[Li 2010] Li, Y.; Samuvel, D.; Sundararaj, K.; Lopes-Virella, M.; Huang, Y. IL-6 and high glucose synergistically upregulate MMP-1 expression by U937 mononuclear phagocytes via ERK1/2 and JNK pathways and c-Jun (2010), J. Cell. Biochem., 110, 248-259.
[Suganuma 2010] Suganuma, K.; Nakajima, H.; Ohtsuki, M.; Imokawa, G. Astaxanthin attenuates the UVA-induced up-regulation of matrix-metalloproteinase-1 and skin fibroblast elastase in human dermal fibroblasts (2010), J. Dermatol. Sci., 58, 136-142.
[Rand 2009] Rand, L.; Green, J.A.; Saraiva, L.; Friedland, J.S.; Elkington, P.T. Matrix metalloproteinase-1 is regulated in tuberculosis by a p38 MAPK-dependent, p-aminosalicylic acid-sensitive signaling cascade (2009), J. Immunol., 182, 5865-5872.
[Green 2010] Green, J.A.; Elkington, P.T.; Pennington, C.J.; Roncaroli, F.; Dholakia, S.; Moores, R.C.; Bullen, A.; Porter, J.C.; Agranoff, D.; Edwards, D.R.; Friedland, J.S. Mycobacterium tuberculosis upregulates microglial matrix metalloproteinase-1 and -3 expression and secretion via NF-kappaB- and activator protein-1-dependent monocyte networks (2010), J. Immunol., 184, 6492-6503.
[Kaner 2009] Kaner, R.J.; Santiago, F.; Crystal, R.G. Up-regulation of alveolar macrophage matrix metalloproteinases in HIV1(+) smokers with early emphysema (2009), J. Leukoc. Biol., 86, 913-922.
[Shim 2009] Shim, J.S.; Choi, E.J.; Lee, C.W.; Kim, H.S.; Hwang, J.K. Matrix metalloproteinase-1 inhibitory activity of Kaempferia pandurata Roxb (2009), J. Med. Food, 12, 601-607.
[Moon 2009] Moon, H.J.; Park, K.S.; Ku, M.J.; Lee, M.S.; Jeong, S.H.; Imbs, T.I.; Zvyagintseva, T.N.; Ermakova, S.P.; Lee, Y.H. Effect of Costaria costata fucoidan on expression of matrix metalloproteinase-1 promoter, mRNA, and protein (2009), J. Nat. Prod., 72, 1731-1734.
[Zeldich 2010] Zeldich, E.; Koren, R.; Dard, M.; Weinberg, E.; Weinreb, M.; Nemcovsky, C.E. Enamel matrix derivative induces the expression of tissue inhibitor of matrix metalloproteinase-3 in human gingival fibroblasts via extracellular signal-regulated kinase (2010), J. Periodontal Res., 45, 200-206.
[Mun 2009] Mun, S.H.; Kim, H.S.; Kim, J.W.; Ko, N.Y.; Kim, D.K.; Lee, B.Y.; Kim, B.; Won, H.S.; Shin, H.S.; Han, J.W.; Lee, H.Y.; Kim, Y.M.; Choi, W.S. Oral administration of curcumin suppresses production of matrix metalloproteinase (MMP)-1 and MMP-3 to ameliorate collagen-induced arthritis: inhibition of the PKCdelta/JNK/c-Jun pathway (2009), J. Pharmacol. Sci., 111, 13-21.
[Cuadrado 2009] Cuadrado, E.; Rosell, A.; Penalba, A.; Slevin, M.; Alvarez-Sabin, J.; Ortega-Aznar, A.; Montaner, J. Vascular MMP-9/TIMP-2 and neuronal MMP-10 up-regulation in human brain after stroke: a combined laser microdissection and protein array study (2009), J. Proteome Res., 8, 3191-3197.
[Williams 2009] Williams, K.E.; Olsen, D.R. Matrix metalloproteinase-1 cleavage site recognition and binding in full-length human type III collagen (2009), Matrix Biol., 28, 373-379.
[Wang 2009] Wang, Y.D.; Tan, X.Y.; Zhang, K. Correlation of plasma MMP-1 and TIMP-1 levels and the colonic mucosa expressions in patients with ulcerative colitis (2009), Mediators Inflamm., 2009, 275072.
[Sun 2010] Sun, X.; Wei, L.; Chen, Q.; Terek, R. CXCR4/SDF1 mediate hypoxia induced chondrosarcoma cell invasion through ERK signaling and increased MMP1 expression (2010), Mol. Cancer, 9, 17.
[Liu 2009b] Liu, Q.; Loo, W.T.; Sze, S.C.; Tong, Y. Curcumin inhibits cell proliferation of MDA-MB-231 and BT-483 breast cancer cells mediated by down-regulation of NFkappaB, cyclinD and MMP-1 transcription (2009), Phytomedicine, 16, 916-922.
[Lian 2010] Lian, I.A.; Toft, J.H.; Olsen, G.D.; Langaas, M.; Bjorge, L.; Eide, I.P.; Bordahl, P.E.; Austgulen, R. Matrix metalloproteinase 1 in pre-eclampsia and fetal growth restriction: reduced gene expression in decidual tissue and protein expression in extravillous trophoblasts (2010), Placenta, 31, 516-520.
[Rowe 2011] Rowe, R.G.; Keena, D.; Sabeh, F.; Willis, A.L.; Weiss, S.J. Pulmonary fibroblasts mobilize the membrane-tethered matrix metalloprotease, MT1-MMP, to destructively remodel and invade interstitial type I collagen barriers (2011), Am. J. Physiol. Lung Cell Mol. Physiol., 301, L683-L692.
[Cho 2010] Cho, J.W.; Cho, S.Y.; Lee, S.R.; Lee, K.S. Onion extract and quercetin induce matrix metalloproteinase-1 in vitro and in vivo (2010), Int. J. Mol. Med., 25, 347-352.
[Gioia 2010] Gioia, M.; Fasciglione, G.F.; Monaco, S.; Iundusi, R.; Sbardella, D.; Marini, S.; Tarantino, U.; Coletta, M. pH dependence of the enzymatic processing of collagen I by MMP-1 (fibroblast collagenase), MMP-2 (gelatinase A), and MMP-14 ectodomain (2010), J. Biol. Inorg. Chem., 15, 1219-1232.
[Xia 2013] Xia, W.; Hammerberg, C.; Li, Y.; He, T.; Quan, T.; Voorhees, J.J.; Fisher, G.J. Expression of catalytically active matrix metalloproteinase-1 in dermal fibroblasts induces collagen fragmentation and functional alterations that resemble aged human skin (2013), Aging Cell, 12, 661-671.
[Kim 2015] Kim, H.H.; Kim, D.H.; Oh, M.H.; Park, K.J.; Heo, J.H.; Lee, M.W. Inhibition of matrix metalloproteinase-1 and type-I procollagen expression by phenolic compounds isolated from the leaves of Quercus mongolica in ultraviolet-irradiated human fibroblast cells (2015), Arch. Pharm. Res., 38, 11-17.
[Nguyen 2013] Nguyen, T.T.; Moon, Y.H.; Ryu, Y.B.; Kim, Y.M.; Nam, S.H.; Kim, M.S.; Kimura, A.; Kim, D. The influence of flavonoid compounds on the in vitro inhibition study of a human fibroblast collagenase catalytic domain expressed in E. coli (2013), Enzyme Microb. Technol., 52, 26-31.
[Lu 2013] Lu, W.; Zhu, J.; Zou, S.; Li, X.; Huang, J. The efficient expression of human fibroblast collagenase in Escherichia coli and the discovery of flavonoid inhibitors (2013), J. Enzyme Inhib. Med. Chem., 28, 741-746.
[Karabencheva-Christova 2017] Karabencheva-Christova, T.G.; Christov, C.Z.; Fields, G.B. Collagenolytic matrix metalloproteinase structure-function relationships insights from molecular dynamics studies (2017), Adv. Protein Chem. Struct. Biol., 109, 1-24 .
[Stawikowski 2015] Stawikowski, M.J.; Stawikowska, R.; Fields, G.B. Collagenolytic matrix metalloproteinase activities toward peptomeric triple-helical substrates (2015), Biochemistry, 54, 3110-3121 .
[Nabai 2015] Nabai, L.; Kilani, R.T.; Aminuddin, F.; Li, Y.; Ghahary, A. Methotrexate modulates the expression of MMP-1 and type 1 collagen in dermal fibroblast (2015), Mol. Cell. Biochem., 409, 213-224 .
[Chen 2015] Chen, B.; Li, R.; Yan, N.; Chen, G.; Qian, W.; Jiang, H.L.; Ji, C.; Bi, Z.G. Astragaloside IV controls collagen reduction in photoaging skin by improving transforming growth factor-beta/Smad signaling suppression and inhibiting matrix metalloproteinase-1 (2015), Mol. Med. Rep., 11, 3344-3348 .
[Solomonov 2016] Solomonov, I.; Zehorai, E.; Talmi-Frank, D.; Wolf, S.G.; Shainskaya, A.; Zhuravlev, A.; Kartvelishvily, E.; Visse, R.; Levin, Y.; Kampf, N.; Jaitin, D.A.; David, E.; Amit, I.; Nagase, H.; Sagi, I. Distinct biological events generated by ECM proteolysis by two homologous collagenases (2016), Proc. Natl. Acad. Sci. USA, 113, 10884-10889 .